Reaction: ubiquinol-10 + pyruvate = ubiquinone-10 + (R)-lactate
Mass and charge balanced.
Compounds:
- ubiquinol-10 (MNXM1108515; chebi:64183), C59H92O4, charge 0, SMILES COC1=C(O)C(C)=C(C/C=C(\C)CC/C=C(\C)CC/C=C(\C)CC/C=C(\C)CC/C=C(\C)CC/C=C(\C)CC/C=C(\C)CC/C=C(\C)CC/C=C(\C)CCC=C(C)C)C(O)=C1OC
- pyruvate (MNXM23; chebi:15361), C3H3O3, charge -1, SMILES CC(=O)C(=O)[O-]
- ubiquinone-10 (MNXM1364539; chebi:46245), C59H90O4, charge 0, SMILES COC1=C(OC)C(=O)C(C/C=C(\C)CC/C=C(\C)CC/C=C(\C)CC/C=C(\C)CC/C=C(\C)CC/C=C(\C)CC/C=C(\C)CC/C=C(\C)CC/C=C(\C)CCC=C(C)C)=C(C)C1=O
- (R)-lactate (MNXM1371362; chebi:16004), C3H5O3, charge -1, SMILES C[C@@H](O)C(=O)[O-]

The same reaction in each source database:
- ModelSEED: D-Lactate + Ubidecarenone = Pyruvate + ubiquinol(10)

Names: DLACTDEHYDROGFAD-RXN.c.metaexp.CPD-9958_UBIQUINONE-10; DLACTDEHYDROGFAD-RXN.p.metaexp.CPD-9958_UBIQUINONE-10
EC numbers: 1.1.-.-
Source identifiers: ModelSEED rxn36708, ModelSEED rxn36713
MetaNetX MNXR181987
